TGS1
Organism: Homo sapiens
Identifier: Q96RS0
Protein name: Trimethylguanosine synthase

Regulation collected from pathway and interaction resources:
1. MAPK1 (Mitogen-activated protein kinase 1) acts on TGS1 [HPRD, PhosphoSite, Sparser, iPTMnet; PMID 24358311]
2. FOXP3 (Forkhead box protein P3) regulates transcription of TGS1 [HTRIdb; PMID 20554955]
3. Phosphorylation at Ser298 by MAPK1 [HPRD, PhosphoSite, Sparser; PMID 24358311]
4. Binding partners, no direction known: COIL [HPRD, SPIKE; PMID 16713569]; EED [HPRD, Lit-BM-17, SPIKE; PMID 12943661, 16713569]; FBL [HINT, IntAct; PMID 21522132, 33961781, 35271311]; NCOA6 [HINT, HPRD; PMID 11517327, 11912212]; NOP58 [HINT, IntAct; PMID 21522132, 33961781]

Intercellular roles and location: extracellular, intracellular, ligand